Organism: Saccharomyces cerevisiae
Category: Signaling

Proteins
Serine/threonine-protein kinase STE7 (STE7, P06784); Flocculation protein FLO11 (FLO11, P08640); Cell division control protein 24 CDC24 (CDC24, P11433); Protein STE12 (STE12, P13574); Mitogen-activated protein kinase KSS1 (KSS1, P14681); Ty transcription activator TEC1 (TEC1, P18412); Cell division control protein 42 CDC42 (CDC42, P19073); Serine/threonine-protein kinase STE11 (STE11, P23561); STE50 (STE50, P25344); Protein BMH1 (BMH1, P29311); Tyrosine-protein phosphatase 2 (PTP2, P29461); Aspartic proteinase 3 YPS1 (YPS1, P32329); Signaling mucin MSB2 (MSB2, P32334); Protein BMH2 (BMH2, P34730); Tyrosine-protein phosphatase MSG5 (MSG5, P38590); Tyrosine-protein phosphatase 3 (PTP3, P40048); High osmolarity signaling protein SHO1 (SHO1, P40073); Aspartic proteinase MKC7 (MKC7, P53379); Down-regulator of invasive growth 1 DIG1 (DIG1, Q03063); Down-regulator of invasive growth 2 DIG2 (DIG2, Q03373); Serine/threonine-protein kinase STE20 (STE20, Q03497); Transcription activator MSS11 (MSS11, Q03825); OPY2 (OPY2, Q06810)

Compounds and other labels in the diagram
Phosphate

References
PMID 9797451

Pathway: Stress-activated signalling pathways: starvation test 1 (PW003483)